Role of dietary flavonoids in epilepsy via modulation of CREB-BDNF Pathway
Dietary Flavonoids Interaction with CREB-BDNF Pathway: An  Unconventional Approach for Comprehensive Management of Epilepsy. Pallavi Sharma, et al. Curr Neuropharmacol. 2019 Dec;17(12):1158-1175. PMC7057203, F4

Role of dietary flavonoids in epilepsy via modulation of CREB-BDNF Pathway. Epileptic seizures result in enhanced neuronal discharges and alterations in neurotransmitter release which results in excitotoxicity that ultimately leads to various cognitive and behavioural impairments. Flavonoids interact with receptors like GABA, NMDA, Ion channels, TrkB etc and cause the upregulation of CREB-BDNF pathway. Enhanced BDNF shows reversal of neuronal damage and behavioural impairments caused by seizures and also BDNF potentiates the synthesis of NPY that further leads to the suppression of seizures. BDNF: Brain derived neurotrophic factor; CREB: cAMP response element binding protein and NPY: Neuropeptide Y. (A higher resolution / colour version of this figure is available in the electronic copy of the article).

Possible Homo sapiens genes, matched automatically to the figure's text: ATF2, CREB5, CREB3, CREB3L3, ATF1, CREB1, CREM, CREB3L2, CREB3L1, CREB3L4, NPY, BDNF
